Retinaldehyde dehydrogenase inhibition leads to Decreased retinoic acid (RA) synthesis
Key event relationship 1915, AOP-Wiki
Upstream event: Retinaldehyde dehydrogenase inhibition
Downstream event: Decreased retinoic acid (RA) synthesis

Part of:
- Inhibition of retinaldehyde dehydrogenase leads to population decline (AOP 297)